# C2c-C5a:N2a+*-*+O5a:C1b+N1b-C1b+N1b
KEGG reaction class RC01160 (atom-type changes at the reaction centre, the different atoms and the matched atoms)

Substrate-product pairs:
5'-Phosphoribosyl-N-formylglycinamide / 2-(Formamido)-N1-(5'-phosphoribosyl)acetamidine

Reactions:
ATP + 5'-Phosphoribosyl-N-formylglycinamide + L-Glutamine + H2O <=> ADP + Orthophosphate + 2-(Formamido)-N1-(5'-phosphoribosyl)acetamidine + L-Glutamate (R04463)

Pathways:
Purine metabolism (rn00230)
Metabolic pathways (rn01100)
Biosynthesis of secondary metabolites (rn01110)

Orthologs:
phosphoribosylformylglycinamidine synthase [EC:6.3.5.3] (K01952)
phosphoribosylformylglycinamidine synthase subunit PurS [EC:6.3.5.3] (K23264)
phosphoribosylformylglycinamidine synthase subunit PurQ / glutaminase [EC:6.3.5.3 3.5.1.2] (K23265)
phosphoribosylformylglycinamidine synthase subunit PurL [EC:6.3.5.3] (K23269)
phosphoribosylformylglycinamidine synthase subunit PurSL [EC:6.3.5.3] (K23270)
